A drug

[Properties]
- Formula: C6512H10064N1736O2052S44
- Exact mass: 146824.4235
- Mol weight: 146914.8466
- Type: Peptide
- Sequence: (Heavy chain) QVQLVQSGAE VKKPGASVKV SCKASGYTFR SSYISWVRQA PGQGLEWMGW IYAGTGSPSY NQKLQGRVTM TTDTSTSTAY MELRSLRSDD TAVYYCARHR DYYSNSLTYW GQGTLVTVSS ASTKGPSVFP LAPSSKSTSG GTAALGCLVK DYFPEPVTVS WNSGALTSGV HTFPAVLQSS GLYSLSSVVT VPSSSLGTQT YICNVNHKPS NTKVDKKVEP KSCDKTHTCP PCPAPELLGG PSVFLFPPKP KDTLMISRTP EVTCVVVDVS HEDPEVKFNW YVDGVEVHNA KTKPREEQYN STYRVVSVLT VLHQDWLNGK EYKCKVSNKA LPAPIEKTIS KAKGQPREPQ VYTLPPSRDE LTKNQVSLTC LVKGFYPSDI AVEWESNGQP ENNYKTTPPV LDSDGSFFLY SKLTVDKSRW QQGNVFSCSV MHEALHNHYT QKSLSLSPG (Light chain) DIVMTQSPDS LAVSLGERAT INCKSSQSVL NSGNQKNYLT WYQQKPGQPP KLLIYWASTR ESGVPDRFSG SGSGTDFTLT ISSLQAEDVA VYYCQSDYSY PYTFGQGTKL EIKRTVAAPS VFIFPPSDEQ LKSGTASVVC LLNNFYPREA KVQWKVDNAL QSGNSQESVT EQDSKDSTYS LSSTLTLSKA DYEKHKVYAC EVTHQGLSSP VTKSFNRGEC (Disulfide bridge: H22-H96, H147-H203, H223-L220, H229-H'229, H232-H'232, H264-H324, H370-H428, H'22-H'96, H'147-H'203, H'223-L'220, H'264-H'324, H'370-H'428, L23-L94, L140-L200, L'23-L'94, L'140-L'200)

[Efficacy]
- Antineoplastic, Anti-HER3 antibody

[Targets]
- ERBB3 (HER3)

[Pathways of the targets]
- EGFR tyrosine kinase inhibitor resistance (hsa01521)
- ErbB signaling pathway (hsa04012)
- Proteoglycans in cancer (hsa05205)

Name of this drug: Lumretuzumab (USAN/INN)
KEGG drug D11239

[Classification]
- Target-based classification of drugs > Protein kinases > Receptor tyrosine kinases (RTK) > EGFR family > ERBB3 (HER3)

[Comment]
- Monoclonal antibody

[Cross-references]
- CAS: 1448327-63-6
- PubChem: 384585217
